Relations of Homo sapiens MTG1 in HumanCyc, through Pathway Commons
These relations were computed from reaction records, so a cited paper may support only one of the underlying steps.

MTG1 catalyses a step that follows the step catalysed by CA1; CA10; CA11; CA13; CA3; CA4; CA5A; CA5B; CA5BP1; CA6; CA7; CA8; CA9; CAT [PMID 10666617, 12872997]; NME1 [PMID 9924799]; NME2 [PMID 9924799]; NME2P1; NME3; NME4 [PMID 9098850]; NME5; NME6; NME7.
MTG1 catalyses a step that precedes the step catalysed by ATP5F1A [PMID 12110673]; ATP5F1B [PMID 12110673]; ATP5F1C [PMID 12110673]; ATP5F1D [PMID 12110673]; ATP5F1E [PMID 12110673]; ATP5MC1 [PMID 12110673]; ATP5MC2 [PMID 12110673]; ATP5MC3 [PMID 12110673]; ATP5ME [PMID 12110673]; ATP5MF [PMID 12110673]; ATP5MG [PMID 12110673]; ATP5PB [PMID 12110673]; ATP5PD [PMID 12110673]; ATP5PF [PMID 12110673]; ATP5PO [PMID 12110673]; ATP6V0A1 [PMID 9572882, 9916796, 10888887, 18157129, 18632794, 19113919]; ATP6V0B [PMID 9572882, 9916796, 10888887, 18157129, 18632794, 19113919]; ATP6V0C [PMID 9572882, 9916796, 10888887, 18157129, 18632794, 19113919]; ATP6V0D1 [PMID 9572882, 9916796, 10888887, 18157129, 18632794, 19113919]; ATP6V0E1 [PMID 9572882, 9916796, 10888887, 18157129, 18632794, 19113919]; ATP6V1A [PMID 9572882, 9916796, 10888887, 18157129, 18632794, 19113919]; ATP6V1B2 [PMID 9572882, 9916796, 10888887, 18157129, 18632794, 19113919]; ATP6V1C1 [PMID 9572882, 9916796, 10888887, 18157129, 18632794, 19113919]; ATP6V1D [PMID 9572882, 9916796, 10888887, 18157129, 18632794, 19113919]; ATP6V1E1 [PMID 9572882, 9916796, 10888887, 18157129, 18632794, 19113919].
MTG1 catalyses a step that precedes the step catalysed by ATP6V1F [PMID 9572882, 9916796, 10888887, 18157129, 18632794, 19113919]; ATP6V1G1 [PMID 9572882, 9916796, 10888887, 18157129, 18632794, 19113919]; ATP6V1H [PMID 9572882, 9916796, 10888887, 18157129, 18632794, 19113919]; ATPAF1 [PMID 12110673]; ATPAF2 [PMID 12110673]; CYBB; DUOX1; DUOX2; MT-ATP6 [PMID 12110673]; MT-ATP8 [PMID 12110673]; MTAP [PMID 8687427]; NME1 [PMID 9924799]; NME2 [PMID 9924799]; NME2P1; NME3; NME4 [PMID 9098850]; NME5; NME6; NME7; NOX1; NOX3; NOX4; NOX5; PHKA1; PHKA2.
MTG1 catalyses a step that precedes the step catalysed by PHKB; PHKG1; PHKG2; PNP [PMID 114517, 412851, 12180982]; PYGB [PMID 3346228]; PYGL [PMID 9536091]; PYGM [PMID 3466902]; VPS9D1 [PMID 12110673].
MTG1 controls consumption of GTP(4-); water.
MTG1 controls production of GDP(3-); hydrogenphosphate; hydron.